Organism: Lactococcus lactis subsp. cremoris (strain MG1363)

Member: Dihydroorotate dehydrogenase A (fumarate), gene pyrDA (llmg_0952), UniProt A2RJT9, EC 1.3.98.1
  (S)-dihydroorotate + fumarate = orotate + succinate [RHEA:30059] PMID:8021180
  Cofactors: FMN
  Location: Cytoplasm
  Function: Catalyzes the conversion of dihydroorotate to orotate with fumarate as the electron acceptor. Molecular oxygen can replace fumarate in vitro, but cannot use NAD(+) as an electron acceptor.

Sub-pathway: (S)-dihydroorotate from bicarbonate
Step 1 of 3: Carbamoyl phosphate synthase small chain, gene carA (llmg_0894), UniProt Q9L4N5, EC 6.3.5.5
  hydrogencarbonate + L-glutamine + 2 ATP + H2O = carbamoyl phosphate + L-glutamate + 2 ADP + phosphate + 2 H(+) [RHEA:18633]
  L-glutamine + H2O = L-glutamate + NH4(+) [RHEA:15889]
  Function: Small subunit of the glutamine-dependent carbamoyl phosphate synthetase (CPSase). CPSase catalyzes the formation of carbamoyl phosphate from the ammonia moiety of glutamine, carbonate, and phosphate donated by ATP, constituting the first step of 2 biosynthetic pathways, one leading to arginine and/or urea and the other to pyrimidine nucleotides. The small subunit (glutamine amidotransferase) binds and cleaves glutamine to supply the large subunit with the substrate ammonia.
  Evidence for the pathway: by sequence model
Step 1 of 3: Carbamoyl phosphate synthase large chain, gene carB (llmg_1089), UniProt O32771, EC 6.3.4.16, 6.3.5.5
  hydrogencarbonate + L-glutamine + 2 ATP + H2O = carbamoyl phosphate + L-glutamate + 2 ADP + phosphate + 2 H(+) [RHEA:18633]
  hydrogencarbonate + NH4(+) + 2 ATP = carbamoyl phosphate + 2 ADP + phosphate + 2 H(+) [RHEA:18029]
  Cofactors: Mg(2+), Mn(2+)
  Evidence for the pathway: by sequence model
Step 2 of 3: Aspartate carbamoyltransferase catalytic subunit, gene pyrB (llmg_0893), UniProt Q9L4N6, EC 2.1.3.2
  carbamoyl phosphate + L-aspartate = N-carbamoyl-L-aspartate + phosphate + H(+) [RHEA:20013]
  Evidence for the pathway: by sequence model

Sub-pathway: orotate from (S)-dihydroorotate (NAD(+) route)
Step 1 of 1: Dihydroorotate dehydrogenase B (NAD(+)), catalytic subunit, gene pyrDB (llmg_1106), UniProt P54322, EC 1.3.1.14
  (S)-dihydroorotate + NAD(+) = orotate + NADH + H(+) [RHEA:13513] PMID:8021180, PMID:8910599
  Cofactors: FMN
  Location: Cytoplasm
Step 1 of 1: Dihydroorotate dehydrogenase B (NAD(+)), electron transfer subunit, gene pyrK (llmg_1105), UniProt P56968
  Cofactors: [2Fe-2S] cluster, FAD
  Location: Cytoplasm
  Function: Responsible for channeling the electrons from the oxidation of dihydroorotate from the FMN redox center in the PyrDB subunit to the ultimate electron acceptor NAD(+).

Sub-pathway: UMP from orotate
Step 1 of 2: Orotate phosphoribosyltransferase, gene pyrE (llmg_1509), UniProt A2RLC0, EC 2.4.2.10
  orotidine 5'-phosphate + diphosphate = orotate + 5-phospho-alpha-D-ribose 1-diphosphate [RHEA:10380]
  Cofactors: Mg(2+)
  Function: Catalyzes the transfer of a ribosyl phosphate group from 5-phosphoribose 1-diphosphate to orotate, leading to the formation of orotidine monophosphate (OMP).
  Evidence for the pathway: by sequence model
Step 2 of 2: Orotidine 5'-phosphate decarboxylase, gene pyrF (llmg_1107), UniProt P50924, EC 4.1.1.23
  orotidine 5'-phosphate + H(+) = UMP + CO2 [RHEA:11596]
  Function: Catalyzes the decarboxylation of orotidine 5'-monophosphate (OMP) to uridine 5'-monophosphate (UMP).
  Evidence for the pathway: by sequence model

Pathway: UMP biosynthesis via de novo pathway (pyrimidine metabolism) in Lactococcus lactis subsp. cremoris (strain MG1363).
